RHEA:46356: long-chain fatty acid omega-monooxygenase

Enzyme classification: EC 1.14.14.80, long-chain fatty acid omega-monooxygenase
Equation: octadecanoate + reduced [NADPH--hemoprotein reductase] + O2 = 18-hydroxyoctadecanoate + oxidized [NADPH--hemoprotein reductase] + H2O + H(+)
Left side:
- octadecanoate: CHEBI:25629; formula C18H35O2, charge -1; SMILES CCCCCCCCCCCCCCCCCC(=O)[O-]
- reduced [NADPH--hemoprotein reductase]: GENERIC:11964; reactive part FMNH2 (CHEBI:57618)
- O2 [dioxygen]: CHEBI:15379; formula O2, charge 0; SMILES O=O
Right side:
- 18-hydroxyoctadecanoate: CHEBI:86046; formula C18H35O3, charge -1; SMILES O=C([O-])CCCCCCCCCCCCCCCCCO
- oxidized [NADPH--hemoprotein reductase]: GENERIC:11965; reactive part FMN (CHEBI:58210)
- H2O [water]: CHEBI:15377; formula H2O, charge 0; SMILES O
- H(+) [hydron]: CHEBI:15378; formula H, charge 1; SMILES [H+]
Reaction SMILES (left to right): CCCCCCCCCCCCCCCCCC(=O)[O-].CC1=C(C)C=C2C(=C1)NC1=C(NC(=O)NC1=O)N2C[C@H](O)[C@H](O)[C@H](O)COP(=O)([O-])[O-].O=O>>O=C([O-])CCCCCCCCCCCCCCCCCO.CC1=C(C)C=C2C(=C1)/N=C1/C(=O)[N-]C(=O)N=C1N2C[C@H](O)[C@H](O)[C@H](O)COP(=O)([O-])[O-].[H]O[H].[H+]
Status: approved, chemically balanced.
Gene Ontology function: GO:0102033 long-chain fatty acid omega-hydroxylase activity
Cross-references: MetaCyc RXN-16399
Specific form of: an omega-methyl-long-chain fatty acid + reduced [NADPH--hemoprotein reductase] + O2 = an omega-hydroxy-long-chain fatty acid + oxidized [NADPH--hemoprotein reductase] + H2O + H(+) (RHEA:56748)

Enzymes curated in Swiss-Prot (2 proteins, 1 organisms):
- Starmerella bombicola (Yeast) (Candida bombicola): cyp52M1, Cytochrome P450 52-M1 (B8QHP1; experimental; PMID:24242247); cyp52N1, Cytochrome P450 52-N1 (B8QHP5; experimental; PMID:24242247)

Literature: PMID:24242247, PMID:8914854
